Organism: Caenorhabditis elegans

Sub-pathway: L-serine from 3-phospho-D-glycerate
Step 2 of 3: Probable phosphoserine aminotransferase, gene F26H9.5, UniProt P91856, EC 2.6.1.52
  O-phospho-L-serine + 2-oxoglutarate = 3-phosphooxypyruvate + L-glutamate [RHEA:14329]
  4-(phosphooxy)-L-threonine + 2-oxoglutarate = (R)-3-hydroxy-2-oxo-4-phosphooxybutanoate + L-glutamate [RHEA:16573]
  Cofactors: pyridoxal 5'-phosphate
  Function: Catalyzes the reversible conversion of 3-phosphohydroxypyruvate to phosphoserine and of 3-hydroxy-2-oxo-4-phosphonooxybutanoate to phosphohydroxythreonine.

Pathway: L-serine biosynthesis (amino-acid biosynthesis) in Caenorhabditis elegans.
